MNXR150471: ceramide:phosphatidylcholine cholinephosphotransferase

Reaction: N-Acylsphingosine + phosphatidylcholine(1+) = Sphingomyelin + 1,2-Diacyl-sn-glycerol
Not balanced or not checked.
Compounds:
- N-Acylsphingosine (MNXM1105908; keggC:C00195), C19H36NO3*, charge 0, SMILES [*]C(=O)N[C@@H](CO)[C@H](O)/C=C/CCCCCCCCCCCCC
- phosphatidylcholine(1+) (MNXM726687; chebi:49183), C10H19NO8P*2, charge 1, SMILES [*]C(=O)OCC(COP(=O)(O)OCC[N+](C)(C)C)OC([*])=O
- Sphingomyelin (MNXM1107929; keggC:C00550), C24H49N2O6P*, charge 1, SMILES [*]C(=O)N[C@@H](COP(=O)(O)OCC[N+](C)(C)C)[C@H](O)/C=C/CCCCCCCCCCCCC
- 1,2-Diacyl-sn-glycerol (MNXM738570; keggC:C00641), C5H6O5*2, charge 0, SMILES [*]C(=O)OCC(CO)OC([*])=O
EC numbers: 2.7.8.27 (sphingomyelin synthase)

The same reaction in each source database:
- KEGG R08969 (ceramide:phosphatidylcholine cholinephosphotransferase): N-Acylsphingosine + Phosphatidylcholine <=> Sphingomyelin + 1,2-Diacyl-sn-glycerol
